Reaction catalysed:
- demethylmacrocin + S-adenosyl-L-methionine = macrocin + S-adenosyl-L-homocysteine + H(+)
Rhea reactions: demethylmacrocin + S-adenosyl-L-methionine = macrocin + S-adenosyl-L-homocysteine + H(+) (RHEA:17573)
Pathways recorded on its proteins:
- Antibiotic biosynthesis; tylosin biosynthesis (1)

Swiss-Prot proteins (1 in 1 organisms):
- Streptomyces fradiae (Streptomyces roseoflavus): tylE (Q9ZHQ4)

This is EC 2.1.1.102, demethylmacrocin O-methyltransferase.
Other names: DMOMT
Class: Transferases (EC 2.-.-.-) > Transferring one-carbon groups (EC 2.1.-.-) > Methyltransferases (EC 2.1.1.-)
Comments:
- The 2-hydroxyl group of a 6-deoxy-D-allose residue in demethylmacrocin acts as methyl acceptor.
- Isolated from Streptomyces fradiae.
- Also acts on demethyllactenocin giving lactenocin.
- Involved in the biosynthesis of the macrolide antibiotic tylosin.
- Not identical with EC 2.1.1.101.
